15,17-seco-F430-17-acid (cpd15905) in ModelSEED biochemistry

formula C42H47N6NiO14, charge -5, mass 918.0

BiGG sf430a

Formed in:
- coenzyme f430 precursor 3 <=> 15,17-seco-F430-17-acid (rxn10511)
Consumed in:
- H+ + 15,17-seco-F430-17-acid <=> H2O + Factor F430 (rxn10512)